MNXR180995: 5-epiaristolochene 1,3-dihydroxylase

Reaction: 2 NADH (MNXM10) + (+)-5-epi-aristolochene (MNXM1108021) + 2 H(+) (MNXM1) + 2 O2 (MNXM735438) = capsidiol (MNXM733415) + 2 NAD(+) (MNXM8) + 2 H2O (WATER)
Mass and charge balanced.
EC numbers: 1.14.13.119 (Transferred entry: 1.14.14.149)

The same reaction in each source database:
- ModelSEED rxn35618 (5-epiaristolochene 1,3-dihydroxylase; 1.14.13.119-RXN.c.metaexp.NAD_NADH; 5-epi-aristolochene 1,3-dihydroxylase; 5-epiaristolochene,NADPH:oxygen oxidoreductase (1- and 3-hydroxylating); EAH): 2 NADH + 2 O2 + 2 H+ + 5-Epiaristolochene = 2 H2O + 2 NAD + Capsidiol
